hsa-miR-500b-5p
Homo sapiens, DIANA-TarBase

Experimentally supported targets (14):
CSDE1 KIAA0232 SPTLC2 LHFPL2 ZNF12 ZBTB37 ZNF439 ATXN1L CD53 TNFSF13B G3BP2 DAZAP2 CHST12 SMARCA5
